Enzyme: L-glutamine---4-(methylsulfanyl)-2-oxobutanoate aminotransferase
EC 2.6.1.117
Class: Transferases > Transferring nitrogenous groups > Transaminases
Systematic name: L-glutamine:4-(methylsulfanyl)-2-oxobutanoate aminotransferase
Also called: mtnE (gene name); Solyc11g013170.1 (locus name)

[Reaction]
  L-glutamine + 4-(methylsulfanyl)-2-oxobutanoate = 2-oxoglutaramate + L-methionine

[Reactions in KEGG]
  L-Glutamine + 4-Methylthio-2-oxobutanoic acid <=> 2-Oxoglutaramate + L-Methionine (R12507)

[Substrates]
  L-glutamine; 4-(methylsulfanyl)-2-oxobutanoate

[Products]
  2-oxoglutaramate; L-methionine

[Pathways]
  Cysteine and methionine metabolism (map00270)
  Metabolic pathways (map01100)

[Comment]
  A pyridoxal-phosphate protein. The enzyme, found in both prokaryotes and eukaryotes, catalyses the last reaction in a methionine salvage pathway. In mammals this activity is catalysed by the multifunctional glutamine transaminase K (cf. EC 2.6.1.64, glutamine---phenylpyruvate transaminase).

[Orthologs]
  L-glutamine---4-(methylsulfanyl)-2-oxobutanoate aminotransferase (GTK, K23977): Arabidopsis AT1G77670
  L-glutamine---4-(methylsulfanyl)-2-oxobutanoate aminotransferase (mtnE, mtnV, K08969)

[History]
  EC 2.6.1.117 created 2019

[References]
  Berger BJ et al. Methionine regeneration and aminotransferases in Bacillus subtilis, Bacillus cereus, and Bacillus anthracis. J Bacteriol 185:2418-31 (2003) PMID:12670965
  Ellens KW et al. Evidence that glutamine transaminase and omega-amidase potentially act in tandem to close the methionine salvage cycle in bacteria and plants. Phytochemistry 113:160-9 (2015) PMID:24837359
